Regulog: T-box(Asn) - Bacillales
Species: Bacillales
Database: RegPrecise 3
Biological process: Amino acid metabolism
Effector: Asn-tRNA
Regulator family: RF00230
Regulator type: RNA regulatory element
Genomes: Bacillus clausii KSM-K16 (2 genes); Bacillus subtilis subsp. subtilis str. 168 (2 genes); Bacillus cereus ATCC 14579 (2 genes); Bacillus halodurans C-125 (2 genes); Bacillus licheniformis DSM 13 (2 genes); Bacillus amyloliquefaciens FZB42 (2 genes); Anoxybacillus flavithermus WK1 (2 genes)

Regulated gene orthologs, most conserved first:
- hisS (Histidyl-tRNA synthetase (EC 6.1.1.21)): 6 of 7 genomes (ABC1576, BSU27560, BH1251, BLi02882, RBAM_024670, Aflv_0730)
- aspS (Aspartyl-tRNA synthetase (EC 6.1.1.12)): 6 of 7 genomes (ABC1577, BSU27550, BH1252, BLi02881, RBAM_024660, Aflv_0731)
- asnS2 (Asparaginyl-tRNA synthetase (EC 6.1.1.22)): 1 of 7 genomes (BC4559)
- asnA (Aspartate--ammonia ligase (EC 6.3.1.1)): 1 of 7 genomes (BC1746)
